Kinetic measurements of one enzymatic reaction
Enterococcus faecium: protein-ribulosamine 3-kinase (EC 2.7.1.172). Source: Many fructosamine 3-kinase homologues in bacteria are ribulosamine/erythrulosamine 3-kinases potentially involved in protein deglycation (PMID 17681011).
  forward direction; recombinant; pH 7.1, 30 °C; Vmax 8.667e-07 ± 8.333e-08 mol s^-1 g^-1, concentration(ATP) 5e-05 M, Km(Ribulosamine-Thioredoxin A) 0.00058 ± 4e-05 M
Lactobacillus plantarum: protein-ribulosamine 3-kinase (EC 2.7.1.172). Source: Many fructosamine 3-kinase homologues in bacteria are ribulosamine/erythrulosamine 3-kinases potentially involved in protein deglycation (PMID 17681011).
  forward direction
Staphylococcus aureus: protein-ribulosamine 3-kinase (EC 2.7.1.172). Source: Many fructosamine 3-kinase homologues in bacteria are ribulosamine/erythrulosamine 3-kinases potentially involved in protein deglycation (PMID 17681011).
  forward direction; recombinant; pH 7.1, 30 °C; Km(Ribulosamine-Thioredoxin A) 0.00046 M, concentration(ATP) 5e-05 M, Vmax 4.167e-06 mol s^-1 g^-1
Thermus thermophilus: protein-ribulosamine 3-kinase (EC 2.7.1.172). Source: Many fructosamine 3-kinase homologues in bacteria are ribulosamine/erythrulosamine 3-kinases potentially involved in protein deglycation (PMID 17681011).
  forward direction; recombinant; pH 7.1, 30 °C; Vmax 2.167e-06 mol s^-1 g^-1, concentration(ATP) 5e-05 M, Km(Ribulosamine-Thioredoxin A) 0.00027 M

Reaction: ATP + Ribulosamine-Thioredoxin A <-> ADP + Ribulosamine-Thioredoxin A-3-phosphate (SABIO-RK)